Relations between molecules in a Homo sapiens pathway from INOH.
Pathway Commons derived these pairs by rule from the database's reactions. Any PMIDs belong to those reactions, and may not test the pair. Where INOH names a whole class, such as kinases, every member is listed, tested or not.

- GSK3B changes the state of GYS1 [PMID 8816781, 10364240, 14680475, 16873531, 17167773, 17478001 and 39 more].
- GSK3B controls phosphorylation of GYS1 [PMID 14680475, 16873531, 17167773, 17478001, 17698598, 18669648 and 37 more]; GYS2 [PMID 17478001].

Genes (3): GSK3B, GYS1, GYS2

Pathway: AKT(PKB)-GSK3beta signaling ( Insulin receptor signaling )